AQP3: innate immunity interactions
Curated in InnateDB. Organism: Homo sapiens.

AQP3 interacts with HNF4A (physical association; AQP3 dna). chromatin immunoprecipitation assays, hepatocyte, liver, PMID 14988562